Organism: Homo sapiens
Category: Metabolite Pathway / Metabolic

Proteins
Y+L amino acid transporter 1 (SLC7A7, Q9UM01); 4F2 cell-surface antigen heavy chain (SLC3A2, P08195); Low affinity cationic amino acid transporter 2 (SLC7A2, P52569); Protein arginine N-methyltransferase 5 (PRMT5, O14744)

Compounds and other labels in the diagram
Activation; L-Arginine; Oxygen; S-Adenosylhomocysteine; S-Adenosylmethionine; Symmetric dimethylarginine

Summary
Symmetrical dimethylarginine (SDMA) is produced from L-arginine. L-arginine is obtained from protein-rich foods like red meat, poultry, dairy and eggs. It is absorbed in the intestine to the blood. It enters cells in the body and is metabolized to SDMA via the enzyme protein arginine methyltransferase-5 or protein arginine methyltransferase-7. SDMA is considered a uremic toxin because it contributes chronic kidney disease by acting as a proinflammatory agent. SDMA produces activation of NFκB with enhanced expression of inflammatory cytokines. It also modifies high-density lipoprotein (HDL), inducing endothelial damage and increase monocytic reactive oxygen species (ROS) production, which also causes vascular damage. Therefore, SDMA also contributes to cardiovascular diseases.

References
PMID 10080182, PMID 15776427, PMID 17764084, PMID 3476959, PMID 3036867, PMID 3480538, PMID 9878049, PMID 16141072

Pathway: Metabolism and Physiological Effects of Symmetric dimethylarginine (SDMA) (SMP0124764, PW126252)